Dexamethasone (part 21 of 41)
Homo sapiens, Comparative Toxicogenomics Database, MeSH D003907

- [INS protein co-treated with Dexamethasone co-treated with 1-Methyl-3-isobutylxanthine co-treated with Indomethacin co-treated with bisphenol A] results in increased expression of NUDT4 mRNA (PMID 28628672)
- [INS protein co-treated with Dexamethasone co-treated with 1-Methyl-3-isobutylxanthine co-treated with Indomethacin co-treated with bisphenol A] results in increased expression of NUDT6 mRNA (PMID 28628672)
- [INS protein co-treated with Dexamethasone co-treated with 1-Methyl-3-isobutylxanthine co-treated with Indomethacin co-treated with bisphenol A] results in increased expression of NUP155 mRNA (PMID 28628672)
- [INS protein co-treated with Dexamethasone co-treated with 1-Methyl-3-isobutylxanthine co-treated with Indomethacin co-treated with bisphenol A] results in increased expression of NUP37 mRNA (PMID 28628672)
- [INS protein co-treated with Dexamethasone co-treated with 1-Methyl-3-isobutylxanthine co-treated with Indomethacin co-treated with bisphenol A] results in increased expression of NUP43 mRNA (PMID 28628672)
- [INS protein co-treated with Dexamethasone co-treated with 1-Methyl-3-isobutylxanthine co-treated with Indomethacin co-treated with bisphenol A] results in increased expression of OBI1 mRNA (PMID 28628672)
- [INS protein co-treated with Dexamethasone co-treated with 1-Methyl-3-isobutylxanthine co-treated with Indomethacin co-treated with bisphenol A] results in increased expression of OGN mRNA (PMID 28628672)
- [INS protein co-treated with Dexamethasone co-treated with 1-Methyl-3-isobutylxanthine co-treated with Indomethacin co-treated with bisphenol A] results in increased expression of OLFML1 mRNA (PMID 28628672)
- [INS protein co-treated with Dexamethasone co-treated with 1-Methyl-3-isobutylxanthine co-treated with Indomethacin co-treated with bisphenol A] results in increased expression of OLFML3 mRNA (PMID 28628672)
- [INS protein co-treated with Dexamethasone co-treated with 1-Methyl-3-isobutylxanthine co-treated with Indomethacin co-treated with bisphenol A] results in increased expression of OMD mRNA (PMID 28628672)
- [INS protein co-treated with Dexamethasone co-treated with 1-Methyl-3-isobutylxanthine co-treated with Indomethacin co-treated with bisphenol A] results in increased expression of OR7E13P mRNA (PMID 28628672)
- [INS protein co-treated with Dexamethasone co-treated with 1-Methyl-3-isobutylxanthine co-treated with Indomethacin co-treated with bisphenol A] results in increased expression of ORMDL1 mRNA (PMID 28628672)
- [INS protein co-treated with Dexamethasone co-treated with 1-Methyl-3-isobutylxanthine co-treated with Indomethacin co-treated with bisphenol A] results in increased expression of ORMDL3 mRNA (PMID 28628672)
- [INS protein co-treated with Dexamethasone co-treated with 1-Methyl-3-isobutylxanthine co-treated with Indomethacin co-treated with bisphenol A] results in increased expression of OS9 mRNA (PMID 28628672)
- [INS protein co-treated with Dexamethasone co-treated with 1-Methyl-3-isobutylxanthine co-treated with Indomethacin co-treated with bisphenol A] results in increased expression of P4HTM mRNA (PMID 28628672)
- [INS protein co-treated with Dexamethasone co-treated with 1-Methyl-3-isobutylxanthine co-treated with Indomethacin co-treated with bisphenol A] results in increased expression of PAIP1 mRNA (PMID 28628672)
- [INS protein co-treated with Dexamethasone co-treated with 1-Methyl-3-isobutylxanthine co-treated with Indomethacin co-treated with bisphenol A] results in increased expression of PAIP2B mRNA (PMID 28628672)
- [INS protein co-treated with Dexamethasone co-treated with 1-Methyl-3-isobutylxanthine co-treated with Indomethacin co-treated with bisphenol A] results in increased expression of PAIP2 mRNA (PMID 28628672)
- [INS protein co-treated with Dexamethasone co-treated with 1-Methyl-3-isobutylxanthine co-treated with Indomethacin co-treated with bisphenol A] results in increased expression of PAPOLG mRNA (PMID 28628672)
- [INS protein co-treated with Dexamethasone co-treated with 1-Methyl-3-isobutylxanthine co-treated with Indomethacin co-treated with bisphenol A] results in increased expression of PARD3 mRNA (PMID 28628672)
- [INS protein co-treated with Dexamethasone co-treated with 1-Methyl-3-isobutylxanthine co-treated with Indomethacin co-treated with bisphenol A] results in increased expression of PARP3 mRNA (PMID 28628672)
- [INS protein co-treated with Dexamethasone co-treated with 1-Methyl-3-isobutylxanthine co-treated with Indomethacin co-treated with bisphenol A] results in increased expression of PAX7 mRNA (PMID 28628672)
- [INS protein co-treated with Dexamethasone co-treated with 1-Methyl-3-isobutylxanthine co-treated with Indomethacin co-treated with bisphenol A] results in increased expression of PAXX mRNA (PMID 28628672)
- [INS protein co-treated with Dexamethasone co-treated with 1-Methyl-3-isobutylxanthine co-treated with Indomethacin co-treated with bisphenol A] results in increased expression of PCOLCE mRNA (PMID 28628672)
- [INS protein co-treated with Dexamethasone co-treated with 1-Methyl-3-isobutylxanthine co-treated with Indomethacin co-treated with bisphenol A] results in increased expression of PCSK9 mRNA (PMID 28628672)
- [INS protein co-treated with Dexamethasone co-treated with 1-Methyl-3-isobutylxanthine co-treated with Indomethacin co-treated with bisphenol A] results in increased expression of PCYOX1 mRNA (PMID 28628672)
- [INS protein co-treated with Dexamethasone co-treated with 1-Methyl-3-isobutylxanthine co-treated with Indomethacin co-treated with bisphenol A] results in increased expression of PDE1A mRNA (PMID 28628672)
- [INS protein co-treated with Dexamethasone co-treated with 1-Methyl-3-isobutylxanthine co-treated with Indomethacin co-treated with bisphenol A] results in increased expression of PDE4A mRNA (PMID 28628672)
- [INS protein co-treated with Dexamethasone co-treated with 1-Methyl-3-isobutylxanthine co-treated with Indomethacin co-treated with bisphenol A] results in increased expression of PDGFRA mRNA (PMID 28628672)
- [INS protein co-treated with Dexamethasone co-treated with 1-Methyl-3-isobutylxanthine co-treated with Indomethacin co-treated with bisphenol A] results in increased expression of PDK4 mRNA (PMID 28628672)
- [INS protein co-treated with Dexamethasone co-treated with 1-Methyl-3-isobutylxanthine co-treated with Indomethacin co-treated with bisphenol A] results in increased expression of PDLIM1 mRNA (PMID 28628672)
- [INS protein co-treated with Dexamethasone co-treated with 1-Methyl-3-isobutylxanthine co-treated with Indomethacin co-treated with bisphenol A] results in increased expression of PDPN mRNA (PMID 28628672)
- [INS protein co-treated with Dexamethasone co-treated with 1-Methyl-3-isobutylxanthine co-treated with Indomethacin co-treated with bisphenol A] results in increased expression of PDZRN3 mRNA (PMID 28628672)
- [INS protein co-treated with Dexamethasone co-treated with 1-Methyl-3-isobutylxanthine co-treated with Indomethacin co-treated with bisphenol A] results in increased expression of PER2 mRNA (PMID 28628672)
- [INS protein co-treated with Dexamethasone co-treated with 1-Methyl-3-isobutylxanthine co-treated with Indomethacin co-treated with bisphenol A] results in increased expression of PEX11A mRNA (PMID 28628672)
- [INS protein co-treated with Dexamethasone co-treated with 1-Methyl-3-isobutylxanthine co-treated with Indomethacin co-treated with bisphenol A] results in increased expression of PEX13 mRNA (PMID 28628672)
- [INS protein co-treated with Dexamethasone co-treated with 1-Methyl-3-isobutylxanthine co-treated with Indomethacin co-treated with bisphenol A] results in increased expression of PGAP3 mRNA (PMID 28628672)
- [INS protein co-treated with Dexamethasone co-treated with 1-Methyl-3-isobutylxanthine co-treated with Indomethacin co-treated with bisphenol A] results in increased expression of PGGT1B mRNA (PMID 28628672)
- [INS protein co-treated with Dexamethasone co-treated with 1-Methyl-3-isobutylxanthine co-treated with Indomethacin co-treated with bisphenol A] results in increased expression of PHF2 mRNA (PMID 28628672)
- [INS protein co-treated with Dexamethasone co-treated with 1-Methyl-3-isobutylxanthine co-treated with Indomethacin co-treated with bisphenol A] results in increased expression of PHOSPHO2 mRNA (PMID 28628672)
- [INS protein co-treated with Dexamethasone co-treated with 1-Methyl-3-isobutylxanthine co-treated with Indomethacin co-treated with bisphenol A] results in increased expression of PID1 mRNA (PMID 28628672)
- [INS protein co-treated with Dexamethasone co-treated with 1-Methyl-3-isobutylxanthine co-treated with Indomethacin co-treated with bisphenol A] results in increased expression of PIEZO2 mRNA (PMID 28628672)
- [INS protein co-treated with Dexamethasone co-treated with 1-Methyl-3-isobutylxanthine co-treated with Indomethacin co-treated with bisphenol A] results in increased expression of PIGF mRNA (PMID 28628672)
- [INS protein co-treated with Dexamethasone co-treated with 1-Methyl-3-isobutylxanthine co-treated with Indomethacin co-treated with bisphenol A] results in increased expression of PIGH mRNA (PMID 28628672)
- [INS protein co-treated with Dexamethasone co-treated with 1-Methyl-3-isobutylxanthine co-treated with Indomethacin co-treated with bisphenol A] results in increased expression of PIGQ mRNA (PMID 28628672)
- [INS protein co-treated with Dexamethasone co-treated with 1-Methyl-3-isobutylxanthine co-treated with Indomethacin co-treated with bisphenol A] results in increased expression of PIGS mRNA (PMID 28628672)
- [INS protein co-treated with Dexamethasone co-treated with 1-Methyl-3-isobutylxanthine co-treated with Indomethacin co-treated with bisphenol A] results in increased expression of PIK3C2B mRNA (PMID 28628672)
- [INS protein co-treated with Dexamethasone co-treated with 1-Methyl-3-isobutylxanthine co-treated with Indomethacin co-treated with bisphenol A] results in increased expression of PIK3R1 mRNA (PMID 28628672)
- [INS protein co-treated with Dexamethasone co-treated with 1-Methyl-3-isobutylxanthine co-treated with Indomethacin co-treated with bisphenol A] results in increased expression of PLA2G4C mRNA (PMID 28628672)
- [INS protein co-treated with Dexamethasone co-treated with 1-Methyl-3-isobutylxanthine co-treated with Indomethacin co-treated with bisphenol A] results in increased expression of PLAU mRNA (PMID 28628672)
- [INS protein co-treated with Dexamethasone co-treated with 1-Methyl-3-isobutylxanthine co-treated with Indomethacin co-treated with bisphenol A] results in increased expression of PLCD3 mRNA (PMID 28628672)
- [INS protein co-treated with Dexamethasone co-treated with 1-Methyl-3-isobutylxanthine co-treated with Indomethacin co-treated with bisphenol A] results in increased expression of PLEKHF1 mRNA (PMID 28628672)
- [INS protein co-treated with Dexamethasone co-treated with 1-Methyl-3-isobutylxanthine co-treated with Indomethacin co-treated with bisphenol A] results in increased expression of PLPP3 mRNA (PMID 28628672)
- [INS protein co-treated with Dexamethasone co-treated with 1-Methyl-3-isobutylxanthine co-treated with Indomethacin co-treated with bisphenol A] results in increased expression of PLSCR4 mRNA (PMID 28628672)
- [INS protein co-treated with Dexamethasone co-treated with 1-Methyl-3-isobutylxanthine co-treated with Indomethacin co-treated with bisphenol A] results in increased expression of PLTP mRNA (PMID 28628672)
- [INS protein co-treated with Dexamethasone co-treated with 1-Methyl-3-isobutylxanthine co-treated with Indomethacin co-treated with bisphenol A] results in increased expression of PMP22 mRNA (PMID 28628672)
- [INS protein co-treated with Dexamethasone co-treated with 1-Methyl-3-isobutylxanthine co-treated with Indomethacin co-treated with bisphenol A] results in increased expression of PODN mRNA (PMID 28628672)
- [INS protein co-treated with Dexamethasone co-treated with 1-Methyl-3-isobutylxanthine co-treated with Indomethacin co-treated with bisphenol A] results in increased expression of POGLUT2 mRNA (PMID 28628672)
- [INS protein co-treated with Dexamethasone co-treated with 1-Methyl-3-isobutylxanthine co-treated with Indomethacin co-treated with bisphenol A] results in increased expression of POLR2J2 mRNA (PMID 28628672)
- [INS protein co-treated with Dexamethasone co-treated with 1-Methyl-3-isobutylxanthine co-treated with Indomethacin co-treated with bisphenol A] results in increased expression of POMGNT2 mRNA (PMID 28628672)
- [INS protein co-treated with Dexamethasone co-treated with 1-Methyl-3-isobutylxanthine co-treated with Indomethacin co-treated with bisphenol A] results in increased expression of PPAP2A mRNA (PMID 28628672)
- [INS protein co-treated with Dexamethasone co-treated with 1-Methyl-3-isobutylxanthine co-treated with Indomethacin co-treated with bisphenol A] results in increased expression of PPIC mRNA (PMID 28628672)
- [INS protein co-treated with Dexamethasone co-treated with 1-Methyl-3-isobutylxanthine co-treated with Indomethacin co-treated with bisphenol A] results in increased expression of PPM1B mRNA (PMID 28628672)
- [INS protein co-treated with Dexamethasone co-treated with 1-Methyl-3-isobutylxanthine co-treated with Indomethacin co-treated with bisphenol A] results in increased expression of PPM1D mRNA (PMID 28628672)
- [INS protein co-treated with Dexamethasone co-treated with 1-Methyl-3-isobutylxanthine co-treated with Indomethacin co-treated with bisphenol A] results in increased expression of PPP1CB mRNA (PMID 28628672)
- [INS protein co-treated with Dexamethasone co-treated with 1-Methyl-3-isobutylxanthine co-treated with Indomethacin co-treated with bisphenol A] results in increased expression of PPP1R1A mRNA (PMID 28628672)
- [INS protein co-treated with Dexamethasone co-treated with 1-Methyl-3-isobutylxanthine co-treated with Indomethacin co-treated with bisphenol A] results in increased expression of PPP1R1C mRNA (PMID 28628672)
- [INS protein co-treated with Dexamethasone co-treated with 1-Methyl-3-isobutylxanthine co-treated with Indomethacin co-treated with bisphenol A] results in increased expression of PPP1R9B mRNA (PMID 28628672)
- [INS protein co-treated with Dexamethasone co-treated with 1-Methyl-3-isobutylxanthine co-treated with Indomethacin co-treated with bisphenol A] results in increased expression of PRDM11 mRNA (PMID 28628672)
- [INS protein co-treated with Dexamethasone co-treated with 1-Methyl-3-isobutylxanthine co-treated with Indomethacin co-treated with bisphenol A] results in increased expression of PRDM2 mRNA (PMID 28628672)
- [INS protein co-treated with Dexamethasone co-treated with 1-Methyl-3-isobutylxanthine co-treated with Indomethacin co-treated with bisphenol A] results in increased expression of PRICKLE2 mRNA (PMID 28628672)
- [INS protein co-treated with Dexamethasone co-treated with 1-Methyl-3-isobutylxanthine co-treated with Indomethacin co-treated with bisphenol A] results in increased expression of PRIM2 mRNA (PMID 28628672)
- [INS protein co-treated with Dexamethasone co-treated with 1-Methyl-3-isobutylxanthine co-treated with Indomethacin co-treated with bisphenol A] results in increased expression of PRKACG mRNA (PMID 28628672)
- [INS protein co-treated with Dexamethasone co-treated with 1-Methyl-3-isobutylxanthine co-treated with Indomethacin co-treated with bisphenol A] results in increased expression of PRKG1 mRNA (PMID 28628672)
- [INS protein co-treated with Dexamethasone co-treated with 1-Methyl-3-isobutylxanthine co-treated with Indomethacin co-treated with bisphenol A] results in increased expression of PROCR mRNA (PMID 28628672)
- [INS protein co-treated with Dexamethasone co-treated with 1-Methyl-3-isobutylxanthine co-treated with Indomethacin co-treated with bisphenol A] results in increased expression of PRRG1 mRNA (PMID 28628672)
- [INS protein co-treated with Dexamethasone co-treated with 1-Methyl-3-isobutylxanthine co-treated with Indomethacin co-treated with bisphenol A] results in increased expression of PSMG2 mRNA (PMID 28628672)
- [INS protein co-treated with Dexamethasone co-treated with 1-Methyl-3-isobutylxanthine co-treated with Indomethacin co-treated with bisphenol A] results in increased expression of PSMG3-AS1 mRNA (PMID 28628672)
- [INS protein co-treated with Dexamethasone co-treated with 1-Methyl-3-isobutylxanthine co-treated with Indomethacin co-treated with bisphenol A] results in increased expression of PTCH1 mRNA (PMID 28628672)
- [INS protein co-treated with Dexamethasone co-treated with 1-Methyl-3-isobutylxanthine co-treated with Indomethacin co-treated with bisphenol A] results in increased expression of PTEN mRNA (PMID 28628672)
- [INS protein co-treated with Dexamethasone co-treated with 1-Methyl-3-isobutylxanthine co-treated with Indomethacin co-treated with bisphenol A] results in increased expression of PTH1R mRNA (PMID 28628672)
- [INS protein co-treated with Dexamethasone co-treated with 1-Methyl-3-isobutylxanthine co-treated with Indomethacin co-treated with bisphenol A] results in increased expression of PTMA mRNA (PMID 28628672)
- [INS protein co-treated with Dexamethasone co-treated with 1-Methyl-3-isobutylxanthine co-treated with Indomethacin co-treated with bisphenol A] results in increased expression of PXMP4 mRNA (PMID 28628672)
- [INS protein co-treated with Dexamethasone co-treated with 1-Methyl-3-isobutylxanthine co-treated with Indomethacin co-treated with bisphenol A] results in increased expression of PXYLP1 mRNA (PMID 28628672)
- [INS protein co-treated with Dexamethasone co-treated with 1-Methyl-3-isobutylxanthine co-treated with Indomethacin co-treated with bisphenol A] results in increased expression of PYGO2 mRNA (PMID 28628672)
- [INS protein co-treated with Dexamethasone co-treated with 1-Methyl-3-isobutylxanthine co-treated with Indomethacin co-treated with bisphenol A] results in increased expression of RAB18 mRNA (PMID 28628672)
- [INS protein co-treated with Dexamethasone co-treated with 1-Methyl-3-isobutylxanthine co-treated with Indomethacin co-treated with bisphenol A] results in increased expression of RAB40B mRNA (PMID 28628672)
- [INS protein co-treated with Dexamethasone co-treated with 1-Methyl-3-isobutylxanthine co-treated with Indomethacin co-treated with bisphenol A] results in increased expression of RAB7B mRNA (PMID 28628672)
- [INS protein co-treated with Dexamethasone co-treated with 1-Methyl-3-isobutylxanthine co-treated with Indomethacin co-treated with bisphenol A] results in increased expression of RABL2A mRNA (PMID 28628672)
- [INS protein co-treated with Dexamethasone co-treated with 1-Methyl-3-isobutylxanthine co-treated with Indomethacin co-treated with bisphenol A] results in increased expression of RAD21 mRNA (PMID 28628672)
- [INS protein co-treated with Dexamethasone co-treated with 1-Methyl-3-isobutylxanthine co-treated with Indomethacin co-treated with bisphenol A] results in increased expression of RAI2 mRNA (PMID 28628672)
- [INS protein co-treated with Dexamethasone co-treated with 1-Methyl-3-isobutylxanthine co-treated with Indomethacin co-treated with bisphenol A] results in increased expression of RALBP1 mRNA (PMID 28628672)
- [INS protein co-treated with Dexamethasone co-treated with 1-Methyl-3-isobutylxanthine co-treated with Indomethacin co-treated with bisphenol A] results in increased expression of RARA mRNA (PMID 28628672)
- [INS protein co-treated with Dexamethasone co-treated with 1-Methyl-3-isobutylxanthine co-treated with Indomethacin co-treated with bisphenol A] results in increased expression of RARRES1 mRNA (PMID 28628672)
- [INS protein co-treated with Dexamethasone co-treated with 1-Methyl-3-isobutylxanthine co-treated with Indomethacin co-treated with bisphenol A] results in increased expression of RASD1 mRNA (PMID 28628672)
- [INS protein co-treated with Dexamethasone co-treated with 1-Methyl-3-isobutylxanthine co-treated with Indomethacin co-treated with bisphenol A] results in increased expression of RASL10B mRNA (PMID 28628672)
- [INS protein co-treated with Dexamethasone co-treated with 1-Methyl-3-isobutylxanthine co-treated with Indomethacin co-treated with bisphenol A] results in increased expression of RASL11A mRNA (PMID 28628672)
- [INS protein co-treated with Dexamethasone co-treated with 1-Methyl-3-isobutylxanthine co-treated with Indomethacin co-treated with bisphenol A] results in increased expression of RASSF1 mRNA (PMID 28628672)
- [INS protein co-treated with Dexamethasone co-treated with 1-Methyl-3-isobutylxanthine co-treated with Indomethacin co-treated with bisphenol A] results in increased expression of RASSF4 mRNA (PMID 28628672)
- [INS protein co-treated with Dexamethasone co-treated with 1-Methyl-3-isobutylxanthine co-treated with Indomethacin co-treated with bisphenol A] results in increased expression of RBM17 mRNA (PMID 28628672)
- [INS protein co-treated with Dexamethasone co-treated with 1-Methyl-3-isobutylxanthine co-treated with Indomethacin co-treated with bisphenol A] results in increased expression of RCBTB2 mRNA (PMID 28628672)
- [INS protein co-treated with Dexamethasone co-treated with 1-Methyl-3-isobutylxanthine co-treated with Indomethacin co-treated with bisphenol A] results in increased expression of RCOR3 mRNA (PMID 28628672)
- [INS protein co-treated with Dexamethasone co-treated with 1-Methyl-3-isobutylxanthine co-treated with Indomethacin co-treated with bisphenol A] results in increased expression of RDH14 mRNA (PMID 28628672)
- [INS protein co-treated with Dexamethasone co-treated with 1-Methyl-3-isobutylxanthine co-treated with Indomethacin co-treated with bisphenol A] results in increased expression of RECK mRNA (PMID 28628672)
- [INS protein co-treated with Dexamethasone co-treated with 1-Methyl-3-isobutylxanthine co-treated with Indomethacin co-treated with bisphenol A] results in increased expression of REEP5 mRNA (PMID 28628672)
- [INS protein co-treated with Dexamethasone co-treated with 1-Methyl-3-isobutylxanthine co-treated with Indomethacin co-treated with bisphenol A] results in increased expression of RELL1 mRNA (PMID 28628672)
- [INS protein co-treated with Dexamethasone co-treated with 1-Methyl-3-isobutylxanthine co-treated with Indomethacin co-treated with bisphenol A] results in increased expression of REV3L mRNA (PMID 28628672)
- [INS protein co-treated with Dexamethasone co-treated with 1-Methyl-3-isobutylxanthine co-treated with Indomethacin co-treated with bisphenol A] results in increased expression of RFK mRNA (PMID 28628672)
- [INS protein co-treated with Dexamethasone co-treated with 1-Methyl-3-isobutylxanthine co-treated with Indomethacin co-treated with bisphenol A] results in increased expression of RFX5 mRNA (PMID 28628672)
- [INS protein co-treated with Dexamethasone co-treated with 1-Methyl-3-isobutylxanthine co-treated with Indomethacin co-treated with bisphenol A] results in increased expression of RGMA mRNA (PMID 28628672)
- [INS protein co-treated with Dexamethasone co-treated with 1-Methyl-3-isobutylxanthine co-treated with Indomethacin co-treated with bisphenol A] results in increased expression of RIMBP3 mRNA (PMID 28628672)
- [INS protein co-treated with Dexamethasone co-treated with 1-Methyl-3-isobutylxanthine co-treated with Indomethacin co-treated with bisphenol A] results in increased expression of RMDN1 mRNA (PMID 28628672)
- [INS protein co-treated with Dexamethasone co-treated with 1-Methyl-3-isobutylxanthine co-treated with Indomethacin co-treated with bisphenol A] results in increased expression of RMDN2 mRNA (PMID 28628672)
- [INS protein co-treated with Dexamethasone co-treated with 1-Methyl-3-isobutylxanthine co-treated with Indomethacin co-treated with bisphenol A] results in increased expression of RNF13 mRNA (PMID 28628672)
- [INS protein co-treated with Dexamethasone co-treated with 1-Methyl-3-isobutylxanthine co-treated with Indomethacin co-treated with bisphenol A] results in increased expression of RNF170 mRNA (PMID 28628672)
- [INS protein co-treated with Dexamethasone co-treated with 1-Methyl-3-isobutylxanthine co-treated with Indomethacin co-treated with bisphenol A] results in increased expression of RNF185 mRNA (PMID 28628672)
- [INS protein co-treated with Dexamethasone co-treated with 1-Methyl-3-isobutylxanthine co-treated with Indomethacin co-treated with bisphenol A] results in increased expression of RNF220 mRNA (PMID 28628672)
- [INS protein co-treated with Dexamethasone co-treated with 1-Methyl-3-isobutylxanthine co-treated with Indomethacin co-treated with bisphenol A] results in increased expression of RNF26 mRNA (PMID 28628672)
- [INS protein co-treated with Dexamethasone co-treated with 1-Methyl-3-isobutylxanthine co-treated with Indomethacin co-treated with bisphenol A] results in increased expression of ROCK2 mRNA (PMID 28628672)
- [INS protein co-treated with Dexamethasone co-treated with 1-Methyl-3-isobutylxanthine co-treated with Indomethacin co-treated with bisphenol A] results in increased expression of ROGDI mRNA (PMID 28628672)
- [INS protein co-treated with Dexamethasone co-treated with 1-Methyl-3-isobutylxanthine co-treated with Indomethacin co-treated with bisphenol A] results in increased expression of ROR1 mRNA (PMID 28628672)
- [INS protein co-treated with Dexamethasone co-treated with 1-Methyl-3-isobutylxanthine co-treated with Indomethacin co-treated with bisphenol A] results in increased expression of RRAS mRNA (PMID 28628672)
- [INS protein co-treated with Dexamethasone co-treated with 1-Methyl-3-isobutylxanthine co-treated with Indomethacin co-treated with bisphenol A] results in increased expression of RSU1 mRNA (PMID 28628672)
- [INS protein co-treated with Dexamethasone co-treated with 1-Methyl-3-isobutylxanthine co-treated with Indomethacin co-treated with bisphenol A] results in increased expression of SALL2 mRNA (PMID 28628672)
- [INS protein co-treated with Dexamethasone co-treated with 1-Methyl-3-isobutylxanthine co-treated with Indomethacin co-treated with bisphenol A] results in increased expression of SAMD14 mRNA (PMID 28628672)
- [INS protein co-treated with Dexamethasone co-treated with 1-Methyl-3-isobutylxanthine co-treated with Indomethacin co-treated with bisphenol A] results in increased expression of SAP18 mRNA (PMID 28628672)
- [INS protein co-treated with Dexamethasone co-treated with 1-Methyl-3-isobutylxanthine co-treated with Indomethacin co-treated with bisphenol A] results in increased expression of SAP30L mRNA (PMID 28628672)
- [INS protein co-treated with Dexamethasone co-treated with 1-Methyl-3-isobutylxanthine co-treated with Indomethacin co-treated with bisphenol A] results in increased expression of SAP30 mRNA (PMID 28628672)
- [INS protein co-treated with Dexamethasone co-treated with 1-Methyl-3-isobutylxanthine co-treated with Indomethacin co-treated with bisphenol A] results in increased expression of SAR1A mRNA (PMID 28628672)
- [INS protein co-treated with Dexamethasone co-treated with 1-Methyl-3-isobutylxanthine co-treated with Indomethacin co-treated with bisphenol A] results in increased expression of SBSPON mRNA (PMID 28628672)
- [INS protein co-treated with Dexamethasone co-treated with 1-Methyl-3-isobutylxanthine co-treated with Indomethacin co-treated with bisphenol A] results in increased expression of SCAND2P mRNA (PMID 28628672)
- [INS protein co-treated with Dexamethasone co-treated with 1-Methyl-3-isobutylxanthine co-treated with Indomethacin co-treated with bisphenol A] results in increased expression of SDF2 mRNA (PMID 28628672)
- [INS protein co-treated with Dexamethasone co-treated with 1-Methyl-3-isobutylxanthine co-treated with Indomethacin co-treated with bisphenol A] results in increased expression of SDHAF3 mRNA (PMID 28628672)
- [INS protein co-treated with Dexamethasone co-treated with 1-Methyl-3-isobutylxanthine co-treated with Indomethacin co-treated with bisphenol A] results in increased expression of SEC11B mRNA (PMID 28628672)
- [INS protein co-treated with Dexamethasone co-treated with 1-Methyl-3-isobutylxanthine co-treated with Indomethacin co-treated with bisphenol A] results in increased expression of SEC63 mRNA (PMID 28628672)
- [INS protein co-treated with Dexamethasone co-treated with 1-Methyl-3-isobutylxanthine co-treated with Indomethacin co-treated with bisphenol A] results in increased expression of SECISBP2L mRNA (PMID 28628672)
- [INS protein co-treated with Dexamethasone co-treated with 1-Methyl-3-isobutylxanthine co-treated with Indomethacin co-treated with bisphenol A] results in increased expression of SEPSECS mRNA (PMID 28628672)
- [INS protein co-treated with Dexamethasone co-treated with 1-Methyl-3-isobutylxanthine co-treated with Indomethacin co-treated with bisphenol A] results in increased expression of SERINC1 mRNA (PMID 28628672)
- [INS protein co-treated with Dexamethasone co-treated with 1-Methyl-3-isobutylxanthine co-treated with Indomethacin co-treated with bisphenol A] results in increased expression of SERPINA3 mRNA (PMID 28628672)
- [INS protein co-treated with Dexamethasone co-treated with 1-Methyl-3-isobutylxanthine co-treated with Indomethacin co-treated with bisphenol A] results in increased expression of SERPINF1 mRNA (PMID 28628672)
- [INS protein co-treated with Dexamethasone co-treated with 1-Methyl-3-isobutylxanthine co-treated with Indomethacin co-treated with bisphenol A] results in increased expression of SERPING1 mRNA (PMID 28628672)
- [INS protein co-treated with Dexamethasone co-treated with 1-Methyl-3-isobutylxanthine co-treated with Indomethacin co-treated with bisphenol A] results in increased expression of SERTAD1 mRNA (PMID 28628672)
- [INS protein co-treated with Dexamethasone co-treated with 1-Methyl-3-isobutylxanthine co-treated with Indomethacin co-treated with bisphenol A] results in increased expression of SFRP2 mRNA (PMID 28628672)
